EC 2.4.1.298: anthocyanidin 3-O-glucoside 5-O-glucosyltransferase (BRENDA)
Reaction: UDP-alpha-D-glucose + an anthocyanidin 3-O-beta-D-glucoside = UDP + an anthocyanidin 3,5-di-O-beta-D-glucoside
Class: Transferases > Glycosyltransferases > Hexosyltransferases
Synonyms: 5-GT, 5GT, 5GT3, anthocyanin 5-O-glucosyltransferase, Gt5GT7, LOC100265923, UDP-glucose:anthocyanin 5-O-glucosyltransferase, UPI00023B2329
KEGG pathways: Anthocyanin biosynthesis; Biosynthesis of secondary metabolites
MetaCyc pathways: gentiodelphin biosynthesis; pelargonidin conjugates biosynthesis; rose anthocyanin biosynthesis II (via cyanidin 3-O-beta-D-glucoside); salvianin biosynthesis; shisonin biosynthesis; superpathway of anthocyanin biosynthesis (from cyanidin and cyanidin 3-O-glucoside)

Ogata, J.; Sakamoto, T.; Yamaguchi, M.; Kawanobu, S.; Yoshitama, K. Isolation and characterization of anthocyanin 5-O-glucosyltransferase from flowers of Dahlia variabilis (2001), J. Plant Physiol., 158, 709-714.
Organisms: Dahlia pinnata, Dahlia pinnata Sou-Une
Natural substrates and products: UDP-alpha-D-glucose + cyanidin 3-O-(6-O-malonyl)-beta-D-glucoside -> UDP + cyanidin 3-O-beta-D-glucosyl-5-O-(6-O-malonyl)-beta-D-glucoside [Dahlia pinnata, Dahlia pinnata Sou-Une]; UDP-alpha-D-glucose + cyanidin 3-O-beta-D-glucoside -> UDP + cyanidin 3,5-di-O-beta-D-glucoside [Dahlia pinnata, Dahlia pinnata Sou-Une]; UDP-alpha-D-glucose + pelargonidin 3-O-(6-O-malonyl)-beta-D-glucoside -> UDP + pelargonidin 3-O-(6-O-malonyl)-beta-D-glucosyl-5-O-beta-D-glucoside [Dahlia pinnata]; UDP-alpha-D-glucose + pelargonidin 3-O-beta-D-glucoside -> UDP + pelargonidin 3,5-di-O-beta-D-glucoside [Dahlia pinnata, Dahlia pinnata Sou-Une]
Substrates and products: neither ADP-glucose nor UDP-galactose could serve as glycosyl donor [Dahlia pinnata, Dahlia pinnata Sou-Une]; UDP-alpha-D-glucose + delphinidin 3-O-beta-D-glucoside -> UDP + delphinidin 3,5-di-O-beta-D-glucoside (low activity) [Dahlia pinnata, Dahlia pinnata Sou-Une]
Metals and ions: Ca2+ (slight activation) [Dahlia pinnata]; Mg2+ (slight activation) [Dahlia pinnata]
Activators (+): 2-mercaptoethanol [Dahlia pinnata]; dithioerythritol [Dahlia pinnata]
Inhibitors (-): Al3+ [Dahlia pinnata]; Cu2+ [Dahlia pinnata]; Fe3+ [Dahlia pinnata]; Hg2+ [Dahlia pinnata]; iodoacetic acid (slight inhibition) [Dahlia pinnata]; Mn2+ [Dahlia pinnata]; poor inhibition by EDTA and ascorbic acid [Dahlia pinnata]; NEM [Dahlia pinnata]; PCMB [Dahlia pinnata]; Zn2+ [Dahlia pinnata]
Specific activity: 0.18 µmol/min/mg (purified enzyme, pH 8.0, 35°C) [Dahlia pinnata]
Source tissue: flower [Dahlia pinnata]; flower bud [Dahlia pinnata]
Molecular weight: 53000 Da (gel filtration) [Dahlia pinnata]
pH optimum: 8 [Dahlia pinnata]
pH range: 6.5-8.7 (50% of maximal activity at pH 6.5 and pH 8.7) [Dahlia pinnata]
Temperature optimum: 35 °C (assay at) [Dahlia pinnata]
pI: 4.2 [Dahlia pinnata]
Purification: native enzyme 88fold by ammonium sulfate fractionation, anion exchange chromatography, gel filtration, and another different step of anion exchange chromatography [Dahlia pinnata]
Names used: 5GT [Dahlia pinnata]; anthocyanin 5-O-glucosyltransferase [Dahlia pinnata]; UDP-glucose:anthocyanin 5-O-glucosyltransferase [Dahlia pinnata]

Janvary, L.; Hoffmann, T.; Pfeiffer, J.; Hausmann, L.; Töpfer, R.; Fischer, T.; Schwab, W. A double mutation in the anthocyanin 5-O-glucosyltransferase gene disrupts enzymatic activity in Vitis vinifera L. (2009), J. Agric. Food Chem., 57, 3512-3518.
Organisms: Vitis vinifera, Vitis vinifera Regent
Substrates and products: UDP-alpha-D-glucose + cyanidin 3-O-beta-D-glucoside -> UDP + cyanidin 3,5-di-O-beta-D-glucoside [Vitis vinifera, Vitis vinifera Regent]; UDP-alpha-D-glucose + cyanidin 3-O-beta-D-rutinoside -> UDP + cyanidin 3-O-beta-D-rutinoside 5-O-beta-D-glucoside [Vitis vinifera, Vitis vinifera Regent]; UDP-alpha-D-glucose + malvidin 3-O-beta-D-glucoside -> UDP + malvidin 3,5-di-O-beta-D-glucoside [Vitis vinifera, Vitis vinifera Regent]
Function: malfunction (sequence analysis of the enzyme from cultivar Regent reveals five amino acid substitutions and a truncation at the C-terminus causing the inactivation of the enzyme) [Vitis vinifera]
Variants: A259S (naturally occuring mutation) [Vitis vinifera]; I461M (naturally occuring mutation) [Vitis vinifera]; L110V (naturally occuring mutation) [Vitis vinifera]; L372 (naturally occuring mutation) [Vitis vinifera]; V121L (for the naturally inactive enzyme from cultivar Regent, restoration of the C-terminus in the European allele alone proves to be insufficient for a reversal to a functional allele. An additional V121L transition located in close spatial vicinity of the catalytically active histidine in the active site of the nonfunctional protein is also essential to recover 5GT activity) [Vitis vinifera]; V307L (naturally occuring mutation) [Vitis vinifera]
Subunits: three-dimensional structure and modeling, overview [Vitis vinifera]
pH optimum: 7.5 (assay at) [Vitis vinifera]
Temperature optimum: 30 °C (assay at) [Vitis vinifera]
Cloning: DNA and amino acid sequence determination and analysis of the enzyme from cultivar Regent, revealing five amino acid substitutions and a truncation at the C-terminus causing the inactivation of the enzyme [Vitis vinifera]
Names used: 5GT [Vitis vinifera]; anthocyanin 5-O-glucosyltransferase [Vitis vinifera]

Yamazaki, M.; Gong, Z.; Fukuchi-Mizutani, M.; Fukui, Y.; Tanaka, Y.; Kusumi, T.; Saito, K. Molecular cloning and biochemical characterization of a novel anthocyanin 5-O-glucosyltransferase by mRNA differential display for plant forms regarding anthocyanin (1999), J. Biol. Chem., 274, 7405-7411.
Organisms: Glandularia x hybrida, Perilla frutescens, Perilla frutescens Chirimenjiso Shikun
Protein: HGT8 (Q9ZR25) (gene HGT8) [Glandularia x hybrida]; PF3R6 (Q9ZR26), PF3R4 (Q9ZR27) (PF3R6 (Q9ZR26): gene PF3R6; var. crispa, reddish-purple, gene PF3R6, no activity in the green/cv. Chirimen-aojiso Seikun form; PF3R4 (Q9ZR27): gene PF3R4; var. crispa, reddish-purple, gene PF3R4, no activity in the green/cv. Chirimen-aojiso Seikun form) [Perilla frutescens, Perilla frutescens Chirimenjiso Shikun]
Natural substrates and products: UDP-alpha-D-glucose + cyanidin 3-O-(6-O-(4-coumaroyl)-beta-D-glucoside) -> UDP + cyanidin 3-O-(6-O-(4-coumaroyl)-beta-D-glucosyl)-5-O-beta-D-glucoside (low activity) [Perilla frutescens, Glandularia x hybrida, Perilla frutescens Chirimenjiso Shikun]; UDP-alpha-D-glucose + cyanidin 3-O-beta-D-glucoside -> UDP + cyanidin 3,5-di-O-beta-D-glucoside (best substrate) [Perilla frutescens, Glandularia x hybrida, Perilla frutescens Chirimenjiso Shikun]
Substrates and products: substrate specificity, overview. No activity with cyanidin [Perilla frutescens, Perilla frutescens Chirimenjiso Shikun]; the enzyme encoded by gene PF3R6 is inactive [Perilla frutescens, Perilla frutescens Chirimenjiso Shikun]; UDP-alpha-D-glucose + cyanidin 3-O-(6''-4-coumaroyl)-beta-D-glucoside -> UDP + cyanidin 3-O-(6''-4-coumaroyl)-glucoside 5-O-beta-D-glucoside (low activity) [Perilla frutescens]; UDP-alpha-D-glucose + cyanidin 3-O-(6''-caffeoyl)-beta-D-glucoside -> UDP + cyanidin 3-O-(6''-caffeoyl)-glucoside 5-O-beta-D-glucoside (low activity) [Perilla frutescens]; UDP-alpha-D-glucose + delphinidin 3-O-beta-D-glucoside -> UDP + delphinidin 3,5-di-O-beta-D-glucoside [Perilla frutescens, Perilla frutescens Chirimenjiso Shikun]; UDP-alpha-D-glucose + pelargonidin 3-O-beta-D-glucoside -> UDP + pelargonidin 3,5-di-O-beta-D-glucoside [Perilla frutescens, Perilla frutescens Chirimenjiso Shikun]
Activators (+): EDTA (25% activation at 1 mM) [Perilla frutescens]
Inhibitors (-): 4-chloromercuribenzoate (complete inhibition at 1 mM) [Perilla frutescens]; Co2+ (43% inhibition at 1 mM) [Perilla frutescens]; Mn2+ (41% inhibition at 1 mM) [Perilla frutescens]
KM: 0.0314 mM for cyanidin 3-O-beta-D-glucoside (pH 8.5, 30°C, recombinant enzyme) [Perilla frutescens]; 0.94 mM for UDP-alpha-D-glucose (pH 8.5, 30°C, recombinant enzyme) [Perilla frutescens]
Source tissue: leaf [Perilla frutescens, Glandularia x hybrida]
Subunits: x * 49109, sequence calculation [Perilla frutescens]; x * 50973, sequence calculation [Perilla frutescens]; x * 51347, sequence calculation [Glandularia x hybrida]
Molecular weight: 49109 Da (x * 49109, sequence calculation) [Perilla frutescens]; 50973 Da (x * 50973, sequence calculation) [Perilla frutescens]; 51347 Da (x * 51347, sequence calculation) [Glandularia x hybrida]
pH optimum: 8-8.5 (assay at) [Perilla frutescens]; 8.5 (assay at) [Perilla frutescens, Glandularia x hybrida]
Temperature optimum: 30 °C (assay at) [Perilla frutescens, Glandularia x hybrida]
Cloning: gene HGT8, DNA and amino acid sequence determination and analysis, sequence comparison, expression in Saccharomyces cerevisiae [Glandularia x hybrida]; gene PF3R4, DNA and amino acid sequence determination and analysis, sequence comparison, expression in Saccharomyces cerevisiae [Perilla frutescens]; gene PF3R6, DNA and amino acid sequence determination and analysis, sequence comparison, expression in Saccharomyces cerevisiae [Perilla frutescens]
Names used: 5-GT [Perilla frutescens, Glandularia x hybrida]; anthocyanin 5-O-glucosyltransferase [Perilla frutescens, Glandularia x hybrida]

Nakatsuka, T.; Sato, K.; Takahashi, H.; Yamamura, S.; Nishihara, M. Cloning and characterization of the UDP-glucose:anthocyanin 5-O-glucosyltransferase gene from blue-flowered gentian (2008), J. Exp. Bot., 59, 1241-1252.
Organisms: Gentiana triflora, Gentiana triflora Maciry
Protein: 5GT7 (B2NID7) (gene Gt5GT7) [Gentiana triflora, Gentiana triflora Maciry]
Natural substrates and products: UDP-alpha-D-glucose + cyanidin 3-O-beta-D-glucoside -> UDP + cyanidin 3,5-di-O-beta-D-glucoside [Gentiana triflora, Gentiana triflora Maciry]; UDP-alpha-D-glucose + delphinidin 3-O-beta-D-glucoside -> UDP + delphinidin 3,5-di-O-beta-D-glucoside (best substrate) [Gentiana triflora, Gentiana triflora Maciry]
Substrates and products: Gt5GT7 transfers a glucosyl moiety to anthocyanidin 3-glycosides but not to other flavonoid compounds. Delphinidin 3-glucoside, the precursor of gentiodelphin, is the best substrate among several anthocyanidin 3-glycosides. No activity with UDP-galactose as a UDP-sugar donor, and with delphinidin, cyanidin, pelargonidin, malvidin, kaempferol, apigenin, and naringenin as acceptor substrates [Gentiana triflora, Gentiana triflora Maciry]; UDP-alpha-D-glucose + cyanidin 3-O-beta-D-galactoside -> UDP + cyanidin 3-O-galactoside 5-O-beta-D-glucoside [Gentiana triflora]; UDP-alpha-D-glucose + cyanidin 3-O-beta-D-glucoside -> UDP + cyanidin 3,5-di-O-beta-D-glucoside (66% of the activity with delphinidin 3-O-glucoside) [Gentiana triflora, Gentiana triflora Maciry]; UDP-alpha-D-glucose + cyanidin 3-O-beta-D-rutinoside -> UDP + cyanidin 3-O-beta-D-rutinoside 5-O-beta-D-glucoside [Gentiana triflora, Gentiana triflora Maciry]; UDP-alpha-D-glucose + malvidin 3-O-beta-D-glucoside -> UDP + malvidin 3,5-di-O-beta-D-glucoside (35% of the activity with delphinidin 3-O-glucoside) [Gentiana triflora]; UDP-alpha-D-glucose + pelargonidin 3-O-beta-D-glucoside -> UDP + pelargonidin 3,5-di-O-beta-D-glucoside (45% of the activity with delphinidin 3-O-glucoside) [Gentiana triflora]
KM: 0.0209 mM for cyanidin 3-O-beta-D-glucoside (pH 8.5, 30°C) [Gentiana triflora]; 0.0295 mM for delphinidin 3-O-beta-D-glucoside (pH 8.5, 30°C) [Gentiana triflora]
Function: evolution (Gt5GT7 belongs to the 5GT subfamily of the glycosyltransferase superfamily of enzymes. The Gt5GT7 contains a 44 amino acid consensus signature sequence, the so-called plant secondary product glycosyltransferase (PSPG) motif, which is highly conserved among plant glycosyltransferases) [Gentiana triflora]
Source tissue: filament (weak expression) [Gentiana triflora]; no expression in leaves, stems, and other floral organs [Gentiana triflora]; petal (increased levels of Gt5GT7 transcripts in petals coincides with flower development) [Gentiana triflora]
pH optimum: 8-9 [Gentiana triflora]
Temperature optimum: 30 °C (assay at) [Gentiana triflora]
Cloning: gene Gt5GT7, DNA and amino acid sequence determination and analysis, phylogenetic tree, expression in Escherichia coli, functional expression in Nicotiana tabacum plants leading to accumulation of cyanidin 3-rutinoside-5-glucoside [Gentiana triflora]
Purification: recombinant Gt5GT7 from Escherichia coli [Gentiana triflora]
Names used: 5GT [Gentiana triflora]; Gt5GT7 [Gentiana triflora]

He, F.; Chen, W.K.; Yu, K.J.; Ji, X.N.; Duan, C.Q.; Reeves, M.J.; Wang, J. Molecular and biochemical characterization of the UDP-glucose:anthocyanin 5-O-glucosyltransferase from Vitis amurensis (2015), Phytochemistry, 117, 363-372.
Organisms: Vitis amurensis
Protein: 5GT (W8QG94)
Substrates and products: UDP-alpha-D-glucose + cyanidin 3-O-beta-D-glucoside -> UDP + cyanidin 3,5-di-O-beta-D-glucoside (67% of the activity with malvidin 3-O-beta-D-glucoside); UDP-alpha-D-glucose + cyanidin 3-O-beta-D-rutinoside -> UDP + cyanidin 3-O-beta-D-rutinoside 5-O-beta-D-glucoside (64% of the activity with malvidin 3-O-beta-D-glucoside); UDP-alpha-D-glucose + delphinidin 3-O-beta-D-glucoside -> UDP + delphinidin 3,5-di-O-beta-D-glucoside (62% of the activity with malvidin 3-O-beta-D-glucoside); UDP-alpha-D-glucose + malvidin 3-O-beta-D-galactoside -> UDP + malvidin 3-O-beta-D-glucoside 5-O-beta-D-galactoside (128% of the activity with malvidin 3-O-beta-D-glucoside); UDP-alpha-D-glucose + malvidin 3-O-beta-D-glucoside -> UDP + malvidin 3,5-di-O-beta-D-glucoside (malvidin 3-O-beta-D-glucoside, best glycosidic acceptor with donor UDP-alpha-D-glucose); UDP-alpha-D-glucose + pelargonidin 3-O-beta-D-glucoside -> UDP + pelargonidin 3,5-di-O-beta-D-glucoside (83% of the activity with malvidin 3-O-beta-D-glucoside); UDP-alpha-D-glucose + peonidin 3-O-beta-D-glucoside -> UDP + peonidin 3,5-di-O-beta-D-glucoside (77% of the activity with malvidin 3-O-beta-D-glucoside); UDP-alpha-D-glucose + petunidin 3-O-beta-D-glucoside -> UDP + petunidin 3,5-di-O-beta-D-glucoside (87% of the activity with malvidin 3-O-beta-D-glucoside)
Inhibitors (-): Cu2+ (10 mM, complete inhibition); 10 mM Fe2+, Mg2+ or Ca2+ have only slight effect on the reaction
KM: 0.0809 mM for malvidin 3-O-beta-D-glucoside (pH 7.0, 25°C); 0.213 mM for UDP-alpha-D-glucose (pH 7.0, 25°C)
kcat: 0.279 s-1 for malvidin 3-O-beta-D-glucoside (pH 7.0, 25°C)
kcat/KM: 3.45 mM-1 s-1 for malvidin 3-O-beta-D-glucoside (pH 7.0, 25°C)
Function: physiological function (5GT is a key enzyme in the biosynthesis of bis-glucosidic anthocyanins in Vitis amurensis grape berries)
Localisation: cytoplasm
Source tissue: berry
Subunits: x * 54000, calculated, x * 70000, SDS-PAGE of recombinant tagged protein
Molecular weight: 54000 Da (x * 54000, calculated, x * 70000, SDS-PAGE of recombinant tagged protein); 70000 Da (x * 54000, calculated, x * 70000, SDS-PAGE of recombinant tagged protein)
pH optimum: 7
Temperature optimum: 25 °C
Names used: 5GT

Yang, Y.; Labate, J.; Liang, Z.; Cousins, P.; Prins, B.; Preece, J.; Aradhya, M.; Zhong, G. Multiple loss-of-function 5-O-glucosyltransferase alleles revealed in Vitis vinifera, but not in other Vitis species (2014), Theor. Appl. Genet., 127, 2433-2451.
Organisms: Vitis vinifera
Function: physiological function (Vitis vinifera ssp. vinifera and its wild progenitor Vitis vinifera ssp. sylvestris share many loss-of-function 5GT alleles and extensive divergence of the 5GT alleles is evident. Eighteen 5GT alleles with apparent loss-of-function mutations, including seven premature stop codon mutations and six frameshift indel mutations, are discovered in Vitis vinifera, but not in the other Vitis species. A total of 36 5GT alleles without apparent loss-of-function mutations (W-type) are identified. These W-type alleles are predominantlypresent in wild Vitis species, although a few of them are also found in some Vitis vinifera accessions)

Oka, T.; Goto, M. Biosynthesis of galactofuranose-containing glycans in filamentous fungi (2016), Trends Glycosci. Glycotechnol., 28, E39-E45.
Organisms: Vitis vinifera, Vitis vinifera Cabernet Sauvignon
Protein: bifunctional protein, glucosylates the 3-O- and 5-O-positions of anthocyanidins and flavonols [Vitis vinifera, Vitis vinifera Cabernet Sauvignon]
Substrates and products: no substrate: UDP-D-galactose. Enzyme additionally transfers the glucosyl group of UDP-alpha-D-glucose to the 3-position of either anthocyanidins (such as cyanidin, delphinidin, and malvidin, reaction of EC 2.4.1.91) or flavonols (such as quercetin, kaempferol, and myricetin, reaction of EC 2.4.1.115), but their Km values are very high (1.61 mM for delphinidin and 3.12 mM for quercetin) [Vitis vinifera, Vitis vinifera Cabernet Sauvignon]; UDP-alpha-D-glucose + cyanidin 3-O-beta-D-glucoside -> UDP + cyanidin 3,5-di-O-beta-D-glucoside [Vitis vinifera, Vitis vinifera Cabernet Sauvignon]; UDP-alpha-D-glucose + delphinidin 3-O-beta-D-glucoside -> UDP + delphinidin 3,5-di-O-beta-D-glucoside [Vitis vinifera, Vitis vinifera Cabernet Sauvignon]; UDP-alpha-D-glucose + malvidin 3-O-beta-D-glucoside -> UDP + malvidin 3,5-di-O-beta-D-glucoside [Vitis vinifera, Vitis vinifera Cabernet Sauvignon]; UDP-alpha-D-glucose + pelargonidin 3-O-beta-D-glucoside -> UDP + pelargonidin 3,5-di-O-beta-D-glucoside [Vitis vinifera, Vitis vinifera Cabernet Sauvignon]; UDP-alpha-D-glucose + peonidin 3-O-beta-D-glucoside -> UDP + peonidin 3,5-di-O-beta-D-glucoside [Vitis vinifera]; UDP-alpha-D-glucose + petunidin 3-O-beta-D-glucoside -> UDP + petunidin 3,5-di-O-beta-D-glucoside [Vitis vinifera]; UDP-alpha-D-glucose + quercetin 3-O-beta-D-glucoside -> UDP + quercetin 3,5-di-O-beta-D-glucoside [Vitis vinifera]
KM: 0.0535 mM for delphinidin 3-O-beta-D-glucoside (pH 8.0, 35°C) [Vitis vinifera]; 0.0919 mM for malvidin 3-O-beta-D-glucoside (pH 8.0, 35°C) [Vitis vinifera]; 0.1113 mM for cyanidin 3-O-beta-D-glucoside (pH 8.0, 35°C) [Vitis vinifera]; 0.1146 mM for petunidin 3-O-beta-D-glucoside (pH 8.0, 35°C) [Vitis vinifera]; 0.207 mM for pelargonidin 3-O-beta-D-glucoside (pH 8.0, 35°C) [Vitis vinifera]; 0.3739 mM for peonidin 3-O-beta-D-glucoside (pH 8.0, 35°C) [Vitis vinifera]; 4.51 mM for quercetin 3-O-beta-D-glucoside (pH 8.0, 35°C) [Vitis vinifera]
Localisation: cytoplasm [Vitis vinifera]
Source tissue: berry (relative expression is higher at preveraison than that at postveraison) [Vitis vinifera]
Subunits: x * 55400, calculated [Vitis vinifera]
Molecular weight: 55400 Da (x * 55400, calculated) [Vitis vinifera]
pH optimum: 7.5-8 [Vitis vinifera]
Temperature optimum: 35 °C [Vitis vinifera]
Thermal stability: 35 °C (stable for at least 11 h) [Vitis vinifera]
Names used: 5GT3 [Vitis vinifera]; LOC100265923 (locus name) [Vitis vinifera]; UPI00023B2329 (locus name) [Vitis vinifera]